Pathway figure: Proposed model of the gibberellin/DELLA pathway in plant–insect interactions
Paper: DELLA proteins modulate Arabidopsis defences induced in response to caterpillar herbivory. Zhiyi Lan, et al. J Exp Bot. 2014 Feb;65(2):571-583. PMC3904718, F5

Caption: Proposed model of the gibberellin/DELLA pathway in plant–insect interactions. Caterpillar labial salivary secretions delay or suppress induced plant defences. The underlying mechanism involves cross-talk between plant signalling pathways. DELLA proteins are involved in the labial saliva-dependent suppression of the jasmonate burst. In response to caterpillar herbivory, DELLA proteins suppress laccase-like multicopper oxidase activity and positively regulate glucosinolate biosynthesis. Arrows indicate positive effects, bar-headed lines represent inhibitory effects, and dashed lines indicate putative interactions. GA, gibberellin; JA, jasmonates; JAZ, jasmonate ZIM-domain proteins; NPR1, nonexpressor of pathogenesis-related protein 1; ROS, reactive oxygen species; SA, salicylic acid. (This figure is available in colour at JXB online.)
